Organism: Homo sapiens

Regulation collected from pathway and interaction resources:
Binding partners, no direction known: PCNA [BioGRID, ELM, HINT, IntAct; PMID 37036693, 28621305, 29633969, 22759634]

Intercellular roles and location: intracellular

Target: ZRANB3
Identifier: Q5FWF4
Protein name: DNA annealing helicase and endonuclease ZRANB3